MNXR165750: nitrogenase (flavodoxin)

Reaction: 4 reduced [flavodoxin] + 16 ATP + N2 + 16 H2O = 4 oxidized [flavodoxin] + H2 + 16 ADP + 2 NH4(+) + 16 phosphate
Not balanced or not checked.
EC numbers: 1.19.6.1 (nitrogenase (flavodoxin))

The same reaction in each source database:
- Rhea 15645: N2 + 4 reduced [flavodoxin] + 16 ATP + 16 H2O = 4 oxidized [flavodoxin] + H2 + 2 NH4(+) + 16 ADP + 16 phosphate + 18 H(+)
